Mechanism of Trp in alleviating MS
Tryptophan Ameliorates Metabolic Syndrome by Inhibiting Intestinal Farnesoid X Receptor Signaling: The Role of Gut Microbiota–Bile Acid Crosstalk. Jiayi Chen, et al. Research (Wash D C). 2024 Dec 13;7(NA). PMC11638488, F7

The mechanism of Trp in alleviating MS. Trp altered the composition of the gut microbiota and reduced the abundance of BSH-producing bacteria in mice, leading to a decrease in bacterial deconjugation capacity and consequently an increase in the total amount of conjugated BAs. The accumulation of conjugated BAs directly inhibits FXR–FGF15 signaling. Reduced FGF15/19 acts on FGFR4 via the hepatic portal vein, which led to up-regulation of hepatic BA synthase CYP7A1, CYP7B1, and CYP27A1 expression and increased hepatic synthesis of BAs from scratch. The classical pathway of BA synthesis is initiated by CYP7A1 and results in the production of CA and CDCA through the subsequent action of CYP8B1 and CYP27A1. The alternative pathway of BA synthesis is initiated by CYP27A1 and produces CDCA via CYP7B1. In the rodent liver, the majority of CDCA is converted to MCA. In the pig liver, CDCA is primarily converted to HCA. Elevated ratio of non-12-OH to 12-OH BAs in both pigs and mice, increased MCA species in mice, and increased HCA species in pigs indicated the importance of the BA alternative pathway. Hepatic TC consumption increased and lipid metabolism improved as a result of increased BA levels. The altered BA levels and composition, in turn, affect the composition of the microbiota, with crosstalk between gut microbiota and BA regulating metabolism. The red color in the picture represents up-regulation. The green color in the picture represents downregulation or inhibition

Possible Homo sapiens genes, matched automatically to the figure's text: CYP7A1, CYP8B1, CYP27A1, BAS, CYP7B1, FGFR4, FGF19
